Data on one enzyme class from the literature (BRENDA) (part 5 of 5)
Reaction: Hydrolysis of terminal, non-reducing (2->1)- and (2->6)-linked beta-D-fructofuranose residues in fructans

Specific Activity Minimum [”mol/min/mg]:
- 80700; Alternaria alternata [Hamdy 2002]

Enzyme: EC 3.2.1.80: fructan beta-fructosidase.
Names used:
- cf. EC 3.2.1.153 and EC 3.2.1.154; Triticum aestivum [Meguro-Maoka 2016]
- (6&1) FEH; Arabidopsis thaliana [De Coninck 2005]
- 1-FEH; Cichorium intybus, Allium cepa, Vernonia herbacea, Smallanthus sonchifolius, Arabidopsis thaliana, Triticum aestivum, Arctium lappa, Lolium perenne [Verhaest 2005, Benkeblia 2005, Portes 2006, Narai-Kanayama 2007, Le Roy 2007b, Zhang 2009, Ueno 2011, Gasperl 2015]
- 1-FEH I; Cichorium intybus [Van den Ende 2000]
- 1-FEH I (isoform); Helianthus tuberosus [Xu 2015]
- 1-FEH II (isoform); Helianthus tuberosus [Xu 2015]
- 1-FEH IIa; Cichorium intybus [Michiels 2004, Verhaest 2007, Le Roy 2007a]
- 1-FEHa; Lolium perenne [Lothier 2007]
- 1-KEH; Arabidopsis thaliana [Le Roy 2007b]
- 1-kestose exohydrolase; Arabidopsis thaliana [Le Roy 2007b]
- 2,1-beta-D-fructan fructohydrolase; Aspergillus awamori [Kulminskaya 2003]
- 6&1-FEH; Triticum aestivum [Meguro-Maoka 2016]
- 6&1-FEH w1; Triticum aestivum [Kawakami 2005]
- 6-FEH; Beta vulgaris, Triticum aestivum, Lolium perenne [Van den Ende 2003, Van Riet 2006, Van den Ende 2004, Lothier 2014]
- 6FEH1SM; Triticum aestivum [Meguro-Maoka 2016]
- 6G&1-FEH; Asparagus officinalis [Ueno 2018]
- aoeh4a; Asparagus officinalis [Ueno 2018]
- aoeh4b; Asparagus officinalis [Ueno 2018]
- AtcwINV1 D239A mutant; Arabidopsis thaliana [Le Roy 2007b]
- AtcwINV3; Arabidopsis thaliana [De Coninck 2005]
- AtcwINV6; Arabidopsis thaliana [De Coninck 2005]
- beta-D-fructan fructanohydrolase; Kluyveromyces marxianus, Aspergillus niger [Singh 2008, Zhang 2006]
- BfrA; Thermotoga maritima [Martinez 2014]
- Ci1-1-FEH IIa; Cichorium intybus [Le Roy 2008]
- D31; Triticum aestivum [Meguro-Maoka 2016]
- EC 3.2.1.153 (formerly); Lolium perenne [Lothier 2007]
- exo-beta-D-fructosidase; Aspergillus niger [Zhang 2004]
- exo-beta-fructosidase; Thermotoga maritima [Martinez 2014]
- exoinulinase; Aspergillus fumigatus, Aspergillus awamori, Penicillium sp., Aspergillus ficuum, Alternaria alternata, Aspergillus niger, Bacillus sp. (in: Bacteria), Meyerozyma guilliermondii, Kluyveromyces marxianus, Papiliotrema aurea, Paenibacillus amylolyticus [Gill 2004, Kulminskaya 2003, Moriyama 2002, Jing 2003, Hamdy 2002, Zhang 2004, Uzunova 2001, Moriyama 2006, Gong 2007, Singh 2007b, Sheng 2008, Mutanda 2009, Shi 2019]
- FEH; Triticum aestivum, Arabidopsis thaliana, Cichorium intybus [Yang 2004, Van den Ende 2004]
- FEH1; Phleum pratense [Tamura 2011]
- fructan 1-exohydrolase; Triticum aestivum, Vernonia herbacea, Lolium perenne, Smallanthus sonchifolius, Cichorium intybus, Arabidopsis thaliana, Arctium lappa, Phleum pratense, Helianthus tuberosus [Van Den Ende 2003, Portes 2006, Lothier 2007, Narai-Kanayama 2007, Verhaest 2007, Le Roy 2007a, Le Roy 2008, Le Roy 2007b, Ueno 2011, Tamura 2011, Gasperl 2015, Xu 2015]
- fructan 1-exohydrolase I; Cichorium intybus [Van den Ende 2000]
- fructan 1-exohydrolase II; Cichorium intybus [Van den Ende 2001]
- fructan 1-exohydrolase IIa; Cichorium intybus [Verhaest 2004]
- fructan 6-exohydrolase; Beta vulgaris, Lolium perenne [Van den Ende 2003, Lothier 2014]
- fructan 6-exohydrolase (UniProt); Triticum aestivum [Meguro-Maoka 2016]
- fructan 6G&1-exohydrolase; Asparagus officinalis [Ueno 2018]
- fructan beta-fructosidase; Lactiplantibacillus pentosus [Paludan-Muller 2002]
- fructan exohydrolase; Triticum aestivum, Lolium perenne [Zhang 2009, Kawakami 2012, Gasperl 2015, Meguro-Maoka 2016]
- Fructanase; Kluyveromyces marxianus [Arrizon 2011]
- fructofuranosyl hydrolase; Aspergillus ficuum [Mutanda 2009]
- glycoside hydrolase (family 32); Aspergillus ficuum [Mutanda 2009]
- Ht1-FEH III; Helianthus tuberosus [Zhan 2018]
- inuD; Penicillium sp. [Moriyama 2006]
- inuE; Penicillium sp. [Moriyama 2007]
- inulinase; Aspergillus niger, Papiliotrema aurea [Zhang 2006, Sheng 2008]
- invertase; Thermotoga maritima [Martinez 2014]
- levanase; Beta vulgaris [Van den Ende 2003]
- Lp6-FEHa; Lolium perenne [Lothier 2014]
- P-I; Penicillium sp. [Moriyama 2002]
- sacCp; Bacillus subtilis [Martel 2011]
- Wfh-sm1; Triticum aestivum [Kawakami 2012]
- Wfh-sm3; Triticum aestivum [Meguro-Maoka 2016]

References:
[Verhaest 2004] Verhaest, M.; Van den Ende, W.; Yoshida, M.; Le Roy, K.; Peeraer, Y.; Sansen, S.; De Ranter, C.J.; Van Laere, A.; Rabijns, A. Crystallization and preliminary X-ray diffraction study of fructan 1-exohydrolase IIa from Cichorium intybus (2004), Acta Crystallogr. Sect. D, 60, 553-554.
[Gill 2004] Gill, P.K.; Manhas, R.K.; Singh, J.; Singh, P. Purification and characterization of an exoinulinase from Aspergillus fumigatus (2004), Appl. Biochem. Biotechnol., 117, 19-32.
[Kulminskaya 2003] Kulminskaya, A.A.; Arand, M.; Eneyskaya, E.V.; Ivanen, D.R.; Shabalin, K.A.; Shishlyannikov, S.M.; Saveliev, A.N.; Korneeva, O.S.; Neustroev, K.N. Biochemical characterization of Aspergillus awamori exoinulinase: substrate binding characteristics and regioselectivity of hydrolysis (2003), Biochim. Biophys. Acta, 1650, 22-29.
[Moriyama 2002] Moriyama, S.; Akimoto, H.; Suetsugu, N.; Kawasaki, S.; Nakamura, T.; Ohta, K. Purification and properties of an extracellular exoinulinase from Penicillium sp. strain TN-88 and sequence analysis of the encoding gene (2002), Biosci. Biotechnol. Biochem., 66, 1887-1896.
[Jing 2003] Jing, W.; Zhengyu, J.; Bo, J.; Xueming, X. Separation and identification of exo- and endoinulinase from Aspergillus ficuum (2003), Curr. Microbiol., 47, 109-112.
[Hamdy 2002] Hamdy, H.S. Purification and some important characters of extracellular inulinase of Alternaria alternata (Fr.) Keissler (2002), Indian J. Exp. Biol., 40, 1393-1398.
[Michiels 2004] Michiels, A.; Van Laere, A.; Van den Ende, W.; Tucker, M. Expression analysis of a chicory fructan 1-exohydrolase gene reveals complex regulation by cold (2004), J. Exp. Bot., 55, 1325-1333.
[Van den Ende 2000] Van den Ende, W.; Michiels, A.; De Roover, J.; Verhaert, P.; Van Laere, A. Cloning and functional analysis of chicory root fructan1-exohydrolase I (1-FEH I): a vacuolar enzyme derived from a cell-wall invertase ancestor? Mass fingerprint of the 1-FEH I enzyme (2000), Plant J., 24, 447-456.
[Van den Ende 2003] Van den Ende, W.; De Coninck, B.; Clerens, S.; Vergauwen, R.; Van Laere, A. Unexpected presence of fructan 6-exohydrolases (6-FEHs) in non-fructan plants: characterization, cloning, mass mapping and functional analysis of a novel 'cell-wall invertase-like' specific 6-FEH from sugar beet (Beta vulgaris L.) (2003), Plant J., 36, 697-710.
[Van den Ende 2001] Van den Ende, W.; Michiels, A.; Van Wonterghem, D.; Clerens, S.P.; De Roover, J.; Van Laere, A.J. Defoliation induces fructan 1-exohydrolase II in witloof chicory roots. Cloning and purification of two isoforms, fructan 1-exohydrolase IIa and fructan 1-exohydrolase IIb. Mass fingerprint of the fructan 1-exohydrolase II enzymes (2001), Plant Physiol., 126, 1186-1195.
[Van Den Ende 2003] Van Den Ende, W.; Clerens, S.; Vergauwen, R.; Van Riet, L.; Van Laere, A.; Yoshida, M.; Kawakami, A. Fructan 1-exohydrolases. beta-(2,1)-trimmers during graminan biosynthesis in stems of wheat? Purification, characterization, mass mapping, and cloning of two fructan 1-exohydrolase isoforms (2003), Plant Physiol., 131, 621-631.
[Zhang 2004] Zhang, L.; Zhao, C.; Zhu, D.; Ohta, Y.; Wang, Y. Purification and characterization of inulinase from Aspergillus niger AF10 expressed in Pichia pastoris (2004), Protein Expr. Purif., 35, 272-275.
[Paludan-Muller 2002] Paludan-Muller, C.; Gram, L.; Rattray, F.P. Purification and characterisation of an extracellular fructan beta-fructosidase from a Lactobacillus pentosus strain isolated from fermented fish (2002), Syst. Appl. Microbiol., 25, 13-20.
[Uzunova 2001] Uzunova, K.; Vassileva, A.; Kambourova, M.; Ivanova, V.; Spasova, D.; Mandeva, R.; Derekova, A.; Tonkova, A. Production and properties of a bacterial thermostable exo-inulinase (2001), Z. Naturforsch. C, 56, 1022-1028.
[Verhaest 2005] Verhaest, M.; Ende, W.V.; Roy, K.L.; De Ranter, C.J.; Laere, A.V.; Rabijns, A. X-ray diffraction structure of a plant glycosyl hydrolase family 32 protein: fructan 1-exohydrolase IIa of Cichorium intybus (2005), Plant J., 41, 400-411.
[Yang 2004] Yang, J.; Zhang, J.; Wang, Z.; Zhu, Q.; Liu, L. Activities of fructan- and sucrose-metabolizing enzymes in wheat stems subjected to water stress during grain filling (2004), Planta, 220, 331-343.
[Benkeblia 2005] Benkeblia, N.; Ueno, K.; Onodera, S.; Shiomi, N. Variation of fructooligosaccharides and their metabolizing enzymes in onion bulb (Allium cepa L. cv. Tenshin) during long-term storage (2005), J. Food Sci., 70, S208-S214.
[Kawakami 2005] Kawakami, A.; Yoshida, M.; Van den Ende, W. Molecular cloning and functional analysis of a novel 6&1-FEH from wheat (Triticum aestivum L.) preferentially degrading small graminans like bifurcose (2005), Gene, 358, 93-101.
[Van Riet 2006] Van Riet, L.; Nagaraj, V.; Van den Ende, W.; Clerens, S.; Wiemken, A.; van Laere, A. Purification, cloning and functional characterization of a fructan 6-exohydrolase from wheat (Triticum aestivum L.) (2006), J. Exp. Bot., 57, 213-223.
[De Coninck 2005] De Coninck, B.; Le Roy, K.; Francis, I.; Clerens, S.; Vergauwen, R.; Halliday, A.M.; Smith, S.M.; Van Laere, A.; van den Ende, W. Arabidopsis AtcwINV3 and 6 are not invertases but are fructan exohydrolases (FEHs) with different substrate specificities (2005), Plant Cell Environ., 28, 432-443.
[Portes 2006] Portes, M.T.; Carvalho, M.A. Spatial distribution of fructans and fructan metabolizing enzymes in rhizophores of Vernonia herbacea (Vell.) Rusby (Asteraceae) in different developmental phases (2006), Plant Sci., 170, 624-633.
[Van den Ende 2004] Van den Ende, W.; De Coninck, B.; Van Laere, A. Plant fructan exohydrolases: a role in signaling and defense? (2004), Trends Plant Sci., 9, 523-528.
[Singh 2008] Singh, R.S.; Bhermi, H.K. Production of extracellular exoinulinase from Kluyveromyces marxianus YS-1 using root tubers of Asparagus officinalis (2008), Biores. Technol., 99, 7418-7423.
[Zhang 2006] Zhang, W.; Ge, X. Improvement of fructanohydrolase production in Aspergillus niger SL-09 by sucrose ester (2006), Food Technol. Biotechnol., 44, 59-64.
[Moriyama 2006] Moriyama, S.; Muguruma, M.; Ohta, K. Quantitative expression analysis of inulinase gene cluster of Penicillium sp. strain TN-88 (2006), J. Biosci. Bioeng., 101, 277-279.
[Moriyama 2007] Moriyama, S.; Ohta, K. Functional characterization and evolutionary implication of the internal 157-amino-acid sequence of an exoinulinase from Penicillium sp. strain TN-88 (2007), J. Biosci. Bioeng., 103, 293-297.
[Lothier 2007] Lothier, J.; Lasseur, B.; Le Roy, K.; Van Laere, A.; Prudhomme, M.P.; Barre, P.; Van den Ende, W.; Morvan-Bertrand, A. Cloning, gene mapping, and functional analysis of a fructan 1-exohydrolase (1-FEH) from Lolium perenne implicated in fructan synthesis rather than in fructan mobilization (2007), J. Exp. Bot., 58, 1969-1983.
[Narai-Kanayama 2007] Narai-Kanayama, A.; Tokita, N.; Aso, K. Dependence of fructooligosaccharide content on activity of fructooligosaccharide-metabolizing enzymes in yacon (Smallanthus sonchifolius) tuberous roots during storage (2007), J. Food Sci., 72, S381-S387.
[Gong 2007] Gong, F.; Sheng, J.; Chi, Z.; Li, J. Inulinase production by a marine yeast Pichia guilliermondii and inulin hydrolysis by the crude inulinase (2007), J. Ind. Microbiol. Biotechnol., 34, 179-185.
[Singh 2007b] Singh, R.S.; Dhaliwal, R.; Puri, M. Partial purification and characterization of exoinulinase from Kluyveromyces marxianus YS-1 for preparation of high-fructose syrup (2007), J. Microbiol. Biotechnol., 17, 733-738.
[Verhaest 2007] Verhaest, M.; Lammens, W.; Le Roy, K.; De Ranter, C.J.; Van Laere, A.; Rabijns, A.; Van den Ende, W. Insights into the fine architecture of the active site of chicory fructan 1-exohydrolase: 1-kestose as substrate vs sucrose as inhibitor (2007), New Phytol., 174, 90-100.
[Le Roy 2007a] Le Roy, K.; Verhaest, M.; Rabijns, A.; Clerens, S.; Van Laere, A.; Van den Ende, W. N-glycosylation affects substrate specificity of chicory fructan 1-exohydrolase: evidence for the presence of an inulin binding cleft (2007), New Phytol., 176, 317-324.
[Le Roy 2008] Le Roy, K.; Lammens, W.; Van Laere, A.; Van den Ende, W. Influencing the binding configuration of sucrose in the active sites of chicory fructan 1-exohydrolase and sugar beet fructan 6-exohydrolase (2008), New Phytol., 178, 572-580.
[Le Roy 2007b] Le Roy, K.; Lammens, W.; Verhaest, M.; De Coninck, B.; Rabijns, A.; Van Laere, A.; Van den Ende, W. Unraveling the difference between invertases and fructan exohydrolases: a single amino acid (Asp-239) substitution transforms Arabidopsis cell wall invertase1 into a fructan 1-exohydrolase (2007), Plant Physiol., 145, 616-625.
[Sheng 2008] Sheng, J.; Chi, Z.; Gong, F.; Li, J. Purification and Characterization of Extracellular Inulinase from a Marine Yeast Cryptococcus aureus G7a and Inulin Hydrolysis by the Purified Inulinase (2008), Appl. Biochem. Biotechnol., 144, 111-121.
[Mutanda 2009] Mutanda, T.; Wilhelmi, B.; Whiteley, C.G. Controlled production of fructose by an exoinulinase from Aspergillus ficuum (2009), Appl. Biochem. Biotechnol., 159, 65-77.
[Zhang 2009] Zhang, J.; Dell, B.; Conocono, E.; Waters, I.; Setter, T.; Appels, R. Water deficits in wheat: Fructan exohydrolase (1-FEH) mRNA expression and relationship to soluble carbohydrate concentrations in two varieties (2009), New Phytol., 181, 843-850.
[Martel 2011] Martel, C.M.; Parker, J.E.; Jackson, C.J.; Warrilow, A.G.; Rolley, N.; Greig, C.; Morris, S.M.; Donnison, I.S.; Kelly, D.E.; Kelly, S.L. Expression of bacterial levanase in yeast enables simultaneous saccharification and fermentation of grass juice to bioethanol (2011), Biores. Technol., 102, 1503-1508.
[Arrizon 2011] Arrizon, J.; Morel, S.; Gschaedler, A.; Monsan, P. Purification and substrate specificities of a fructanase from Kluyveromyces marxianus isolated from the fermentation process of Mezcal (2011), Biores. Technol., 102, 3298-3303.
[Ueno 2011] Ueno, K.; Ishiguro, Y.; Yoshida, M.; Onodera, S.; Shiomi, N. Cloning and functional characterization of a fructan 1-exohydrolase (1-FEH) in edible burdock (Arctium lappa L.) (2011), Chem. Cent. J., 5, 16.
[Tamura 2011] Tamura, K.I.; Sanada, Y.; Tase, K.; Komatsu, T.; Yoshida, M. Pp6-FEH1 encodes an enzyme for degradation of highly polymerized levan and is transcriptionally induced by defoliation in timothy (Phleum pratense L.) (2011), J. Exp. Bot., 62, 3421-3431.
[Kawakami 2012] Kawakami, A.; Yoshida, M. Graminan breakdown by fructan exohydrolase induced in winter wheat inoculated with snow mold (2012), J. Plant Physiol., 169, 294-302.
[Martinez 2014] Martinez, D.; Cutino-Avila, B.; Perez, E.R.; Menendez, C.; Hernandez, L.; Del Monte-Martinez, A. A thermostable exo-beta-fructosidase immobilised through rational design (2014), Food Chem., 145, 826-831.
[Lothier 2014] Lothier, J.; Van Laere, A.; Prudhomme, M.P.; Van den Ende, W.; Morvan-Bertrand, A. Cloning and characterization of a novel fructan 6-exohydrolase strongly inhibited by sucrose in Lolium perenne (2014), Planta, 240, 629-643.
[Shi 2019] Shi, Q.; Hou, Y.; Xu, Y.; Moerkeberg Krogh, K.B.R.; Tenkanen, M. Enzymatic analysis of levan produced by lactic acid bacteria in fermented doughs (2019), Carbohydr. Polym., 208, 285-293 .
[Gasperl 2015] Gasperl, A.; Morvan-Bertrand, A.; Prudhomme, M.P.; van der Graaff, E.; Roitsch, T. A simple and fast kinetic assay for the determination of fructan exohydrolase activity in perennial ryegrass (Lolium perenne L.) (2015), Front. Plant Sci., 6, 1154 .
[Xu 2015] Xu, H.; Liang, M.; Xu, L.; Li, H.; Zhang, X.; Kang, J.; Zhao, Q.; Zhao, H. Cloning and functional characterization of two abiotic stress-responsive Jerusalem artichoke (Helianthus tuberosus) fructan 1-exohydrolases (1-FEHs) (2015), Plant Mol. Biol., 87, 81-98 .
[Zhan 2018] Zhan, W.; Jin, L.; Jiao, J.; Zhang, X.; Zhang, Y.; Zhao, H.; Liang, M. Expression and purification of plant fructan exohydrolases and their potential applications in fructose production (2018), Int. J. Biol. Macromol., 108, 9-17 .
[Ueno 2018] Ueno, K.; Sonoda, T.; Yoshida, M.; Shiomi, N.; Onodera, S. Purification, characterization, and functional analysis of a novel 6G&1-FEH mainly hydrolyzing neokestose from Asparagus (2018), J. Exp. Bot., 69, 4295-4308 .
[Meguro-Maoka 2016] Meguro-Maoka, A.; Yoshida, M. Analysis of seasonal expression levels of wheat fructan exohydrolase (FEH) genes regulating fructan metabolism involved in wintering ability (2016), J. Plant Physiol., 191, 54-62 .